MNXR147586: (R)-Mevalonate:NADP+ oxidoreductase

Reaction: (R)-mevalonate + NADP(+) = H(+) + (R)-mevaldate + NADPH
Mass and charge balanced.
EC numbers: 1.1.1.2 (alcohol dehydrogenase (NADP(+))); 1.1.1.32 (Transferred entry: 1.1.1.1); 1.1.1.33 (Transferred entry: 1.1.1.2)

The same reaction in each source database:
- MetaCyc MEVALDATE-REDUCTASE-NADPH-RXN: (R)-mevalonate + NADP+ <= (R)-mevaldate + NADPH + H+
- Rhea 20193: (R)-mevalonate + NADP(+) = (R)-mevaldate + NADPH + H(+)
- SABIO-RK 2217: NADP+ + (R)-Mevalonate = H+ + NADPH + Mevaldate
- ModelSEED rxn01609 ((R)-Mevalonate:NADP+ oxidoreductase; (R)-mevalonate:NADP+ oxidoreductase; R02247; mevaldate (reduced nicotinamide adenine dinucleotide phosphate) reductase; mevaldate reductase (NADPH); mevaldate reductase (NADPH2)): NADP + Mevalonic acid = NADPH + H+ + Mevaldate
